Candidate Homo sapiens genes, from OCR of the figure and alias matching: AKT2, CDK2, TSC1
Candidate Mus musculus genes, from OCR of the figure and alias matching: Akt2, Cdk2, Tsc1

Caption: Hsa_circRNA_103124 upregulated in patients with CD inhibits autophagy by targeting AKT2 and sponging hsa-miR-650. A schematic diagram of the proposed mechanism by which that hsa_circRNA_103124 upregulation in patients with CD inhibits autophagy by targeting AKT2 and sponging hsa-miR-650. Pathway Builder Tool 2.0 was used to create this diagram. Upregulated hsa_circRNA_103124 in patients with CD targets to hsa-miR-650. AKT2, a downstream protein of hsa-miR-650, is upregulated, which leads to increased expression of CDK2 and reduced expression of TSC1 and LC3B. Therefore, the proliferation of intestinal epithelial cells is increased, while autophagy is inhibited.
Paper: Hsa_circRNA_103124 Upregulation in Crohn’s Disease Promotes Cell Proliferation and Inhibits Autophagy by Regulating the Hsa-miR-650/AKT2 Signaling Pathway. Juan Yin, et al. Front Genet. 2021;12:753161. PMC8602894, F7
Pathway figure: Hsa_circRNA_103124 Upregulation in Crohn’s Disease Promotes Cell Proliferation and Inhibits Autophagy by Regulating the Hsa-miR-650/AKT2 Signaling Pathway
